# Tyrobp
Organism: Mus musculus
Protein name: TYRO protein tyrosine kinase-binding protein

Receptors in cell-cell communication lists:
1. Sema6d (Semaphorin-6D): listed by Baccin 2020, OmniPath ligrecextra; most lists have ligand and receptor the other way round; membrane ligand; curators' verdict: irrelevant
2. A2APM2: listed by OmniPath ligrecextra